# G protein-coupled receptor 148
KEGG ortholog K08432
Symbol: GPR148

## Functional classification
* KEGG Orthology (KO) > Brite Hierarchies > Protein families: signaling and cellular processes > G protein-coupled receptors
* G protein-coupled receptors > Rhodopsin family > Others > Orphan GPCRs / unclassified GPCRs

## Genes in model organisms
* Homo sapiens (human): GPR148

## References
* Parmigiani RB et al. A novel human G protein-coupled receptor is over-expressed in prostate cancer. Genet Mol Res 3:521-31 (2004) PMID:15688318
